Organism: Mus musculus

Ligands in cell-cell communication lists:
1. Agt (Angiotensinogen): listed by NicheNet v1; predicted
2. Apln (Apelin): listed by NicheNet v1; predicted
3. Ccl19 (C-C motif chemokine 19): listed by NicheNet v1; predicted
4. Ccl20 (C-C motif chemokine 20): listed by NicheNet v1; predicted
5. Ccl21a (C-C motif chemokine 21a): listed by NicheNet v1; predicted
6. Ccl25 (C-C motif chemokine 25): listed by NicheNet v1; predicted
7. Ccl28 (C-C motif chemokine 28): listed by NicheNet v1; predicted
8. Ccl5 (C-C motif chemokine 5): listed by NicheNet v1; predicted
9. Cort (Cortistatin): listed by NicheNet v1; predicted
10. Cxcl1 (Growth-regulated alpha protein): listed by NicheNet v1; predicted
11. Cxcl10 (C-X-C motif chemokine 10): listed by NicheNet v1; predicted
12. Cxcl11 (C-X-C motif chemokine 11): listed by NicheNet v1; predicted
13. Cxcl12 (Stromal cell-derived factor 1): listed by NicheNet v1; predicted
14. Cxcl13 (C-X-C motif chemokine 13): listed by NicheNet v1; predicted
15. Cxcl16 (C-X-C motif chemokine 16): listed by NicheNet v1; predicted
16. Cxcl2 (C-X-C motif chemokine 2): listed by NicheNet v1; predicted
17. Cxcl5 (C-X-C motif chemokine 5): listed by NicheNet v1; predicted
18. Cxcl9 (C-X-C motif chemokine 9): listed by NicheNet v1; predicted
19. Dbh+Slc18a1: listed by CellChatDB v2; Noradrenaline signalling; non-protein signaling
20. Dbh+Slc18a2: listed by CellChatDB v2; Noradrenaline signalling; non-protein signaling
21. Dbh+Slc6a2: listed by CellChatDB v2; Noradrenaline signalling; non-protein signaling
22. Epi (made or released through Th+Ddc+Dbh+Pnmt+Slc18a1+Slc18a2): listed by NeuronChatDB; Neurotransmitter
23. Epinephrine: listed by MEBOCOST; metabolite receptor
24. Gal (Galanin peptides): listed by NicheNet v1; predicted
25. Gm13306: listed by NicheNet v1; predicted
26. Hc: listed by NicheNet v1; predicted
27. Insl5 (Insulin-like peptide INSL5): listed by NicheNet v1; predicted
28. NE (made or released through Th+Ddc+Dbh+Slc18a1+Slc18a2): listed by NeuronChatDB; Neurotransmitter
29. Norepinephrine: listed by MEBOCOST; metabolite receptor
30. Npy (Pro-neuropeptide Y): listed by NicheNet v1; predicted
31. Pdyn (Proenkephalin-B): listed by NicheNet v1; predicted
32. Penk (Proenkephalin-A): listed by NicheNet v1; predicted
33. Pf4 (Platelet factor 4): listed by NicheNet v1; predicted
34. Pmch (Pro-MCH): listed by NicheNet v1; predicted
35. Pnmt+Slc18a1: listed by CellChatDB v2; Adrenaline signalling; non-protein signaling
36. Pnmt+Slc18a2: listed by CellChatDB v2; Adrenaline signalling; non-protein signaling
37. Pnoc (Prepronociceptin): listed by NicheNet v1; predicted
38. Pomc (Pro-opiomelanocortin): listed by NicheNet v1; predicted
39. Ppbp: listed by NicheNet v1; predicted
40. Ppy (Pancreatic polypeptide prohormone): listed by NicheNet v1; predicted
41. Pyy (Peptide YY): listed by NicheNet v1; predicted
42. Rln3 (Relaxin-3): listed by NicheNet v1; predicted
43. Saa1 (Serum amyloid A-1 protein): listed by NicheNet v1; predicted
44. Sst (Somatostatin): listed by NicheNet v1; predicted

Receptor: Adra2c
Protein name: Alpha-2C adrenergic receptor